Reaction: 4 ALDH (MNXM1100207) + 2 1,N6-etheno-NAD (MNXM165441) = Enzyme-ligand complex (MNXM162296)
Not balanced or not checked.
Compounds:
- ALDH (MNXM1100207; sabiorkM:31135)
- 1,N6-etheno-NAD (MNXM165441; sabiorkM:27546)
- Enzyme-ligand complex (MNXM162296; sabiorkM:29030)

The same reaction in each source database:
- SABIO-RK: 2 1,N6-etheno-NAD+ + 4 ALDH = Enzyme-ligand complex

Names: aldehyde dehydrogenase (NAD(+))
EC numbers: 1.2.1.3 (aldehyde dehydrogenase (NAD(+)))
Source identifiers: SABIO-RK 15095
MetaNetX MNXR172870
